Pathway figure: Endophytes: the novel sources for plant terpenoid biosynthesis
Paper: Endophytes: the novel sources for plant terpenoid biosynthesis. Yachao Chen, et al. Appl Microbiol Biotechnol. 2021 May 28 ;105(11):4501-4513. PMC8161352, F2

Caption: The biosynthetic pathway of HupA. a The proposed biosynthetic pathway of HupA in members of the Huperziaceae. b The heterogeneous expression of HupA synthetic genes from endophytes in microbial cell factory. LDC, lysine decarboxylase; CAO, copper amine oxidase. Solid arrows indicate the established relationships, and dashed arrows indicate hypothetical relationships
